Pathway figure: Functional consequences of dysbiosis and microbiota restoration on metabolic and endocrine aging pathways
Paper: Gut microbiota-epigenetic interactions in systemic aging: mechanistic drivers for endocrine and reproductive network remodeling and therapeutic modulation. Christopher Birigwa, et al. Front Aging. 2026 Jun 01;7(NA). PMC13265574, F1

Caption: Functional consequences of dysbiosis and microbiota restoration on metabolic and endocrine aging pathways. The diagram illustrates the bidirectional influence of environmental exposures and dietary patterns on gut microbial composition and, consequently, host physiology via microbiota-derived metabolites. The diagram shows two opposing pathways. On the left, environmental stressors (antibiotics, pollution, low-fiber diets) cause dysbiosis, reducing beneficial microbial metabolites (SCFAs, indoles, tryptophan). This leads to oxidative stress, inflammaging (LPS, microglial activation, systemic inflammation), and organ dysfunction (NAFLD, gonadal failure, brain damage, inflamed fat). On the right, dietary fiber restores the microbiota, increasing metabolite production, which improves insulin sensitivity, glucose homeostasis, liver function, and hypothalamic signaling. The bottom bar indicates the evidence translation spectrum from cellular models to human trials
